# Uncharacterized inner membrane transporter yiJE (yijE, b3943, UniProt P0ABT8)

Organism: Escherichia coli K-12 MG1655
Location: Cell inner membrane; Multi-pass membrane protein
General function: Carbohydrate transport and metabolism
Specific function: Specific function unknown

## Gene Ontology
Component: cell part; membrane

## References
PMID 8265357, PMID 9278503, PMID 15919996, PMID 16738553